Candidate Homo sapiens genes, from OCR of the figure and alias matching: CCND1, MTOR, TSC1, TSC2, IRS1

Caption: Proposed targets of the molecular mechanisms of metformin to reduce the proliferation and growth of thyroid cancer cells. Metformin acts mainly through nuclear stimulation of AMPK, which decreases the activation of TSC2 and the activation of mTOR, with the subsequent reduction in cyclin D1 and p70S6K/pS6 signaling, resulting in the inhibition of protein synthesis and cell cycle arrest. The blockade of IRS-1 phosphorylation decreases the signaling of the PI3K/AKT pathway, which also contributes to the reduction in mTOR pathway activation. Likewise, the direct effects of metformin on the mitochondria, by reducing Complex 1 or mGPDH, decreases energy production and cell stress and leads to cell apoptosis.
Paper: Metformin in Differentiated Thyroid Cancer: Molecular Pathways and Its Clinical Implications. Manuel García-Sáenz, et al. Biomolecules. 2022 Apr;12(4):574. PMC9029304, F1
Pathway figure: Metformin in Differentiated Thyroid Cancer: Molecular Pathways and Its Clinical Implications
